# PCID2
Organism: Homo sapiens
Identifier: Q5JVF3
Protein name: PCI domain-containing protein 2

Regulation collected from pathway and interaction resources:
1. AR (Androgen receptor) regulates transcription of PCID2 [HTRIdb; PMID 20610535]
2. Binding partners, no direction known: SEM1 [BioGRID, DIP, HINT, HPRD, HuRI, IntAct, Lit-BM-17, SPIKE; PMID 22343721, 35271311, 16189514, 32296183, 16239144, 24515614, 17145710]; SEM1 [BioGRID, DIP, HINT, HPRD, HuRI, IntAct, Lit-BM-17, SPIKE; PMID 22343721, 35271311, 16189514, 32296183, 16239144, 24515614, 17145710]

Intercellular roles and location: intracellular